Reaction: NAD+ + 2 L-Ascorbate <-> NADH + H+ + 2 Monodehydroascorbate (SABIO-RK)

Arabidopsis thaliana: monodehydroascorbate reductase (NADH) (EC 1.6.5.4), MDAR5 (P92947). Source: Monodehydroascorbate reductase mediates TNT toxicity in plants (PMID 26339024).
  - H+ + NADH + Monodehydroascorbate => NAD+ + L-Ascorbate; tissue root; rate law Michaelis-Menten; recombinant; pH 7.6; concentration(NADH) 0.0001 M, concentration(Monodehydroascorbate) 1e-06 to 6e-06 M, Km(Monodehydroascorbate) 4.1e-06 ± 8e-07 M, Vmax 3.167 ± 0.35 mol s^-1 g^-1, concentration(unknown compound) 0.000509 mg/ml